hypoglycin biosynthesis

Organisms with evidence: Blighia sapida
Source: PlantCyc 17.0

Identifier: PWY-5826
Pathway class: Toxin Biosynthesis
Expected taxonomic range: Embryophyta
References: PMID 13144762, 16099087, 15721943

Summary:
Hypoglycin A and hypoglycin B were originally identified as bioactive compounds in the ackee plant (Blighia sapida) [PMID 13144762]. These plants produce ackee fruit, the national fruit of Jamaica. Although this fruit is safe to eat when ripe, ingestion of the unripe fruit may contribute to a suite of symptoms known as "vomiting disease" that can even cause death in extreme cases [PMID 16099087]. Hypoglycin A appears to be a primary causative agent; it is present in the portion of the fruit that is consumed (the arillus), but its levels drop more than 10-fold during the ripening process. When hypoglycin A is ingested by an animal, it is converted to methylene-cyclopropyl-acetyl-coenzyme A, which can irreversibly bind to flavin-adenine-dinucleotide and interfere with the complete beta-oxidation of fatty acids [PMID 16099087]. Although enzymatic activities have been detected in ackee plants for the final two steps of the hypoglycin biosynthetic pathway, many of the steps are hypothetical and await further characterization. Some general evidence for this pathway is provided by radiotracer studies. For instance, radio-labeled threonine can be incorporated in hypoglycin A. Radio-labeled methionine can also be incorporated, but, it is hypothesized to act as the methyl donor to 2-oxobutanoate. In addition, incorporation of radiolabeled acetate into hypoglycin A is predicted to occur through the conversion of acetate to acetyl-CoA. Acetyl-CoA is then hypothesized to react with 2-oxohexa-4,5-cyclopropyl-5-enoate. Additional enzymatic assays using ackee protein extracts suggest the presence of an enzyme capable of performing this reaction to produce 3-hydroxy-3-carboxy-4,5-cyclopropylhex-5-enoate, but the precursor compound could not be isolated for in vitro assays. In general, most of the intermediates in this proposed pathway have not been isolated, and the steps in the pathway from 3-hydroxy-3-carboxy-4,5-cyclopropylhex-5-enoate to β-methylenecyclopropyl pyruvate are only suggested by analogy to the leucine biosynthetic pathway [PMID 13978769]. A study in the related species, Billia hippocastanum led to the hypothesis that MCPG could also be used as a precursor for hypoglycin, but this has not been studied in ackee plants. Production of hypoglycin A and B occurs in a number of other plants, including Billia hippocastanum and several species in the genus Acer, including sycamore (Acer pseudoplatanus). Studying the biosynthesis of these compounds may have more widespread importance because hypoglycin A and B are part of a larger family of oligopeptide and other amino acid derivatives produced in plants. For example, γ-glutamyl peptides similar to hypoglycin B serve as precursors for a number of flavor compounds in onion, and a γ-glutamyltranspeptidase has been identified in this species [PMID 15721943]. There may be considerable opportunities for the identification of common compounds and similar enzymes found by simultaneous study of these related pathways.

Steps:
1. L-threonine => (Z)-2-aminobutenoate + H2O (RXN-15122)
   no enzyme is linked to this step in the database
2. (Z)-2-aminobutenoate => 2-iminobutanoate (RXN-15121; spontaneous)
3. 2-iminobutanoate + H2O => 2-oxobutanoate + ammonium (EC 3.5.99.10; RXN-15123; spontaneous)
4. 2-oxobutanoate => 5-hydroxy-2-oxopentanoate (RXN-9167)
   no enzyme is linked to this step in the database
5. 5-hydroxy-2-oxopentanoate => 2-oxopent-4-enoate + H2O (RXN-9168)
   no enzyme is linked to this step in the database
6. 2-oxopent-4-enoate + an oxidized electron carrier => 2-oxopenta-3,4-dienoate + a reduced two electron carrier (EC 1; RXN-9169)
   no enzyme is linked to this step in the database
7. 2-oxopenta-3,4-dienoate => 2-oxohexa-4,5-cyclopropyl-5-enoate (RXN-9170)
   no enzyme is linked to this step in the database
8. 2-oxohexa-4,5-cyclopropyl-5-enoate + acetyl-CoA + H2O => H+ + 3-hydroxy-3-carboxy-4,5-cyclopropylhex-5-enoate + coenzyme A (EC 2.3.3; RXN-9171)
   no enzyme is linked to this step in the database
9. 3-hydroxy-3-carboxy-4,5-cyclopropylhex-5-enoate => 2-hydroxy-3-carboxy-4,5-cyclopropylhex-5-enoate (EC 5.4.4; RXN-9172)
   no enzyme is linked to this step in the database
10. 2-hydroxy-3-carboxy-4,5-cyclopropylhex-5-enoate + an oxidized electron carrier => 2-oxo-3-carboxy-4,5-cyclopropylhex-5-enoate + a reduced two electron carrier (EC 1.1; RXN-9173)
   no enzyme is linked to this step in the database
11. H+ + 2-oxo-3-carboxy-4,5-cyclopropylhex-5-enoate => β-methylenecyclopropyl pyruvate + CO2 (EC 4.1.1; RXN-9174)
   no enzyme is linked to this step in the database
12. β-methylenecyclopropyl pyruvate + L-alanine <=> hypoglycin A + pyruvate (EC 2.6.1; RXN-9175)
   enzyme: β-methylenecyclopropyl-pyruvate aminotransferase [Blighia sapida], gene not recorded. Note: MCPP aminotransferase activity can be observed in crude protein extracts made from the leaves and seeds of the ackee plant (Blighia sapida). The enzyme that catalyzes this final step in the hypoglycin A biosynthetic pathway can use alanine and glutamate, but not aspartate, as amino group donors in vitro, but the in vivo source of the amino group has not been determined. Activity of the enzyme, using alanine as a donor, is slightly more than two-fold higher in protein extracts from seeds that from leaves.
13. glutathione + hypoglycin A => hypoglycin B + L-cysteinylglycine (EC 2.3.2.2; RXN-9157)
   enzyme: hypoglycin A gamma-glutamyl transpeptidase [Blighia sapida], gene not recorded; evidence: PMID 13144762. Note: The γ-glutamyl group of glutathione can be transferred to hypoglycin A, leading to the formation of hypoglycin B by a gamma-glutamyl transpeptidase in the ackee plant (Blighia sapida). Both of these compounds can cause hypoglycemia and likely contribute to a condition known as "vomiting sickness". This γ-glutamyl transpeptidase catalyzes the formation of hypoglycin A from hypoglycin B and glutathione at pH 9.5 following a 5 hour incubation. Although the optimum pH of 9.5 for this enzyme, obtained with an artificial donor, may appear too basic to be physiologically relevant, there is some evidence that the enzyme may be able to act as a transpeptidase at lower pHs in a cell where amino acid levels are high. The enzyme is believed to function using a two-step displacement (ping-pong) mechanism. Like a related enzyme in kidney bean (Phaseolus vulgaris), this enzyme may also promote hydrolysis of the γ-glutamyl reactants. Within ackee plants, the highest level of enzymatic activity (per mg of protein in a crude extract) occurs in young and unripe seeds, followed by leaf, and pericarp tissues. The lowest levels of activity are found in the arillus, regardless of developmental stage. The enzyme, purified from ackee fruit and leaves, is a glycoprotein, with sugars accounting for approximately 10% of the dried weight.
14. 2-oxohexa-4,5-cyclopropyl-5-enoate + an aminated amino group donor <=> L-α-(methylenecyclopropyl)-glycine + a deaminated amino group donor (EC 2.6.1; RXN-9189)
   no enzyme is linked to this step in the database
   follows step 7
